Reaction: S-adenosyl-L-methionine:trans-resveratrol 4'-O-methyltransferase
KEGG reaction R13428

[Equation]
S-Adenosyl-L-methionine + Resveratrol <=> S-Adenosyl-L-homocysteine + 4'-O-Methyl-trans-resveratrol

[Compounds]
- S-Adenosyl-L-methionine (C00019, C15H22N6O5S)
- S-Adenosyl-L-homocysteine (C00021, C14H20N6O5S)
- Resveratrol (C03582, C14H12O3)
- 4'-O-Methyl-trans-resveratrol (C22988, C15H14O3)

[Pathways]
- Stilbenoid, diarylheptanoid and gingerol biosynthesis (map00945)

[Enzymes]
- resveratrol 4'-O-methyltransferase (EC 2.1.1.399)

[Orthologs]
- resveratrol 4'-O-methyltransferase (OMT1, K27984)
